# SLC55 Mitochondrial cation/proton exchangers
Organism: Homo sapiens
Source: scConnect, family

Members (3):
- LETM1, LETM2, LETMD1